Tetrachlorodibenzodioxin
Poeciliopsis lucida, Comparative Toxicogenomics Database, MeSH D013749

Tetrachlorodibenzodioxin binds to protein:
- AHR2 (PMID 12223220)

Tetrachlorodibenzodioxin results in increased expression of protein:
- CYP1A1 (PMID 11979591)

Interactions in context:
- 1-methylphenanthrene inhibits the reaction [Tetrachlorodibenzodioxin binds to AHR2 protein] (PMID 12223220)
- benzo(b)fluoranthene inhibits the reaction [Tetrachlorodibenzodioxin binds to AHR2 protein] (PMID 12223220)
- benzo(k)fluoranthene inhibits the reaction [Tetrachlorodibenzodioxin binds to AHR2 protein] (PMID 12223220)
- phenanthrene inhibits the reaction [Tetrachlorodibenzodioxin binds to AHR2 protein] (PMID 12223220)
- retene inhibits the reaction [Tetrachlorodibenzodioxin binds to AHR2 protein] (PMID 12223220)
- Tetrachlorodibenzodioxin binds to and results in increased activity of CYP1A protein (PMID 10696780)
